Compound: Protein N(omega),N(omega)'-dimethyl-L-arginine
KEGG compound C21189
Also called: Protein symmetric dimethylarginine

Properties:
- Formula: C9H17N5O2R2

Reactions:
- S-Adenosyl-L-methionine + Protein N(omega)-methyl-L-arginine <=> S-Adenosyl-L-homocysteine + Protein N(omega),N(omega)'-dimethyl-L-arginine (R11218, EC 2.1.1.320)
- 2 S-Adenosyl-L-methionine + Protein-L-arginine <=> 2 S-Adenosyl-L-homocysteine + Protein N(omega),N(omega)'-dimethyl-L-arginine (R11220, EC 2.1.1.320)

Comment:
- Generic compound in reaction hierarchy

Cross-references:
- PubChem: 315431312
